LCE3E (Homo sapiens): relations recorded in Comparative Toxicogenomics Database

LCE3E is affected by 2,3,7,8-tetrachlorodibenzodioxine [PMID 21835898, 23152189, 37788135]; Arsenic [PMID 32525701]; Resveratrol [PMID 23557933]; benzo[a]pyrene [PMID 22316170, 27901495]; bisphenol A [PMID 31601247]; cadmium dichloride [PMID 26472689]; pentanal [PMID 26079696]; sodium arsenite [PMID 34032870].